Aloxe3 (Hydroperoxide isomerase ALOXE3, Q9WV07), Mus musculus

Lipid metabolism enzyme curated in SwissLipids (SLP:000000661). Curated reactions: 3.

- (8S)-hydroperoxy-(5Z,9E,11Z,14Z)-eicosatetraenoate => (10R)-hydroxy-(8S,9S)-epoxy-(5Z,11Z,14Z)-eicosatrienoate [RHEA:37932]
- (5S)-hydroperoxy-(6E,8Z,11Z,14Z)-eicosatetraenoate => 7R-hydroxy-5S,6S-epoxy-(8Z,11Z,14Z)-eicosatrienoate [RHEA:41252]
- (8R)-hydroperoxy-(5Z,9E,11Z,14Z)-eicosatetraenoate => 8-oxo-(5Z,9E,11Z,14Z)-eicosatetraenoate + H2O [RHEA:37936]